EC 6.2.1.30: phenylacetate--CoA ligase

Class: Ligases (EC 6.-.-.-) > Forming carbon-sulfur bonds (EC 6.2.-.-) > Acid--thiol ligases (EC 6.2.1.-)
Reaction catalysed:
- 2-phenylacetate + ATP + CoA = phenylacetyl-CoA + AMP + diphosphate
Rhea reactions: 2-phenylacetate + ATP + CoA = phenylacetyl-CoA + AMP + diphosphate (RHEA:20956)
Comments:
- Also acts, more slowly, on acetate, propanoate and butanoate, but not on hydroxy derivatives of phenylacetate and related compounds.
- Formerly EC 6.2.1.21.
Cofactors recorded on its proteins: Mg(2+) (1)
Pathways recorded on its proteins:
- Aromatic compound metabolism; phenylacetate degradation (4)
- Antibiotic biosynthesis; penicillin G biosynthesis (1)

Swiss-Prot proteins (5 in 5 organisms):
- Aromatoleum evansii (Azoarcus evansii): paaK (Q9L9C1)
- Escherichia coli (strain K12): paaK (P76085)
- Penicillium rubens (strain ATCC 28089 / DSM 1075 / NRRL 1951 / Wisconsin 54-1255) (Penicillium chrysogenum): phl (B6HVC6)
- Pseudomonas putida (Arthrobacter siderocapsulatus): paaK (O33469)
- Thermus thermophilus (strain ATCC BAA-163 / DSM 7039 / HB27): TT_C0602 (Q72K16)
